MIBiG BGC0001243: botryenalol, dihydrobotrydial, botryendial, β-O-Methyl-dihydrobotrydialone and 2 more

Organism: Botrytis cinerea (NCBI taxon 40559)
Biosynthetic class: PKS
Locus: FR717895.1
Annotation: completeness unknown, quality questionable, entry retired (Entry is split over multiple genomic loci).

Compounds
- botryenalol: C17H26O4, 294.1831 Da; SMILES [H][C@@]12[C@H](C[C@@H](C)C(C=O)=C1[C@@](C)(CO)CC2(C)C)OC(C)=O; database ids npatlas:NPA07774, pubchem:15786208
- dihydrobotrydial: C17H28O5, 312.1937 Da; SMILES [H][C@]12[C@H](C[C@@H](C)[C@]3([H])[C@@H](O)OC[C@@](C)(CC1(C)C)[C@]23O)OC(C)=O; database ids npatlas:NPA019254, pubchem:14157997
- botryendial: C17H24O4, 292.1675 Da; SMILES [H][C@@]12[C@H](C[C@@H](C)C(C=O)=C1[C@](C)(CC2(C)C)C=O)OC(C)=O; database ids npatlas:NPA07962, pubchem:10803586
- β-O-Methyl-dihydrobotrydialone: C18H28O6, 340.1886 Da; SMILES C[C@@H]1C[C@@H]([C@H]2CC([C@]3([C@]2([C@H]1[C@H](OC3=O)OC)O)C)(C)C)OC(=O)C; database ids pubchem:101917952
- botcinic acid: C20H34O8, 402.2254 Da; SMILES CCCC[C@H](O)\C=C\C(=O)O[C@H]1[C@H](C)O[C@](C)([C@@H](O)[C@@H](C)C(O)=O)[C@@H](O)[C@@H]1C; database ids npatlas:NPA018004, pubchem:11509607
- botcinin A: C22H34O8, 426.2254 Da; SMILES [H][C@@]12OC(=O)[C@H](C)[C@H](OC(C)=O)[C@@]1(C)O[C@@H](C)[C@H](OC(=O)\C=C\[C@@H](O)CCCC)[C@H]2C; database ids npatlas:NPA07223, pubchem:11654791

References: PMID 21722295